Pathway: thiamine diphosphate biosynthesis
Organism: Cereibacter sphaeroides (strain ATCC 17029 / ATH 2.4.9) (Rhodobacter sphaeroides)

Class: Cofactor biosynthesis

Sub-pathway: 4-methyl-5-(2-phosphoethyl)-thiazole from 5-(2-hydroxyethyl)-4-methylthiazole
Step 1 of 1: Hydroxyethylthiazole kinase, gene thiM (Rsph17029_2302), UniProt A3PM38, EC 2.7.1.50
  5-(2-hydroxyethyl)-4-methylthiazole + ATP = 4-methyl-5-(2-phosphooxyethyl)-thiazole + ADP + H(+) [RHEA:24212]
  Cofactors: Mg(2+)
  Evidence for the pathway: by sequence model
